A pathway in Homo sapiens.

Steps of the pathway:
- Glucose leads to Glucose (catalysed by SLC2A2, SLC5A1; linked disease: Fanconi-Bickel syndrome, Intestinal glucose-galactose malabsorption; dashed line)
- Glucose leads to Glc-1-P (dashed line)
- Glc-1-P <-> Glycogen (dashed line)
- Glc-1-P is converted to Glc-6-P (catalysed by PGM1; linked disease: Phosphoglucomutase 1 deficiency; dashed line; Rhea 23536)
- Glc-6-P leads to Glc 6-P [endoplasmic reticulum] (dashed line)
- Glc 6-P [endoplasmic reticulum] is converted to Glc [endoplasmic reticulum] (catalysed by G6PC (G6PC1) [endoplasmic reticulum]; linked disease: Glucose-6-phosphatase deficiency; dashed line; Rhea 16689)
- Glc [endoplasmic reticulum] leads to Glc (dashed line)
- Sorbitol leads to Sorbitol
- Sorbitol is converted to Fructose (catalysed by SORD; linked disease: Sorbitol dehydrogenase deficiency with peripheral neuropathy; Reactome R-HSA-5652195.5)
- Fructose is converted to Frc-6-P (catalysed by HK1; linked disease: Hexokinase deficiency, NEDVIBA, HMSNR, Retinitis pigmentosa 79; dashed line; Rhea 16125)
- Fructose is converted to Frc-1-P (catalysed by KHK; linked disease: Ketohexokinase deficiency; Rhea 18145)
- Frc-6-P <=> Glc-6-P (catalysed by GPI; linked disease: Glucose phosphate isomerase deficiency; Rhea 11816)
- Frc-6-P is converted to Frc-1,6-P2 (catalysed by PFKL; Rhea 16109)
- Frc-1,6-P2 is converted to Frc-6-P (catalysed by FBP1; linked disease: Fructose-1,6-biphosphatase deficiency; Rhea 11064)
- Frc-1,6-P2 is converted to Dihydroxyacetone-P + Glyceraldehyde-3-P (catalysed by ALDOB; linked disease: Aldolase B deficiency; Rhea 14729)
- Dihydroxyacetone-P <=> Glyceraldehyde-3-P (catalysed by TPI1; linked disease: Triosephosphate isomerase deficiency; Rhea 18585)
- Glyceraldehyde-3-P leads to [Glycolosis and gluconeogenesis]
- [Glycolosis and gluconeogenesis] leads to Pyruvate
- Frc-1-P is converted to Glyceraldehyde + Dihydroxyacetone-P (catalysed by ALDOB; linked disease: Aldolase B deficiency; Rhea 30851)
- Glyceraldehyde is converted to D-glycerate (catalysed by ALDH1A1; Rhea 30783)
- D-glycerate is converted to 2-P-Glycerate (catalysed by GLYCTK; linked disease: Glycerate kinase deficiency; Rhea 27378; this is the reaction as it is in the referred book. This reaction should not be possible in humans according to databases. However, it is possible in E.coli K12 bacteria which are part of the human intestinal flora.)
- 2-P-Glycerate leads to Pyruvate
- Sucrose is converted to Fructose + Glucose (Rhea 33796)
- Fructose leads to Fructose

Gene products (14): SLC2A2, ALDH1A1, PGM1, GLYCTK, PFKL, GPI, G6PC1, SORD, FBP1, SLC5A1, TPI1, KHK, ALDOB, HK1

Small molecules: Sorbitol (CHEBI:30911), Glc-1-P (CHEBI:16077), Glyceraldehyde-3-P (CHEBI:29052), Glyceraldehyde (CHEBI:17378), Sucrose (CHEBI:17992), Glucose (CHEBI:17234), Frc-1,6-P2 (CHEBI:32966), Frc-6-P (CHEBI:57634), Glycogen (CHEBI:28087), Fructose (CHEBI:28645), 2-P-Glycerate (CHEBI:17835), Pyruvate (CHEBI:15361), D-glycerate (CHEBI:16659), Frc-1-P (CHEBI:138881), Dihydroxyacetone-P (CHEBI:16108), Glc-6-P (CHEBI:58225), Glc (CHEBI:17234), Glc 6-P (CHEBI:4170)

This is the pathway: Disorders of fructose metabolism
Organism: Homo sapiens. WikiPathways WP5178.
Classified as: enterocyte; D-glyceric aciduria; retinitis pigmentosa; carbohydrate metabolic pathway; fructose-1,6-bisphosphatase deficiency; hereditary fructose intolerance syndrome; inborn error of fructose metabolism pathway; congenital disorder of glycosylation; essential fructosuria; hepatocyte

Fructose is converted into fructose-1-phosphate, this reaction is facilitated by fructokinase (also called ketohexokinase)(encoded by KHK). Connected to this reaction is the metabolic disease "essential fructosuria" which causes a deficiency in fructokinase. After this fructose-1-phosphate is converted into glyceraldehyde and dihydroxyacetone-phosphate, this is facilitated by aldolase B (encoded by ALDOB). connected to this reaction is the metabolic disease "hereditary fructose intolerance", which is the result of the absence of aldolase B. The glyceraldehyde produced from this reaction will be converted into D-glycerate through the activity of Aldehyde dehydrogenase 1 family, member A1 or ALDH1A1 (encoded by the ALDH1A1 gene). The D-glycerate will be converted (according to the book) into 2-Phosphoglyceric acid through the activity of Glycerate kinase (encoded by GLYCTK), connected to this reaction is the metabolic disease "glycerate kinase deficiency" which results in the accumulation of D-glycerate. The resulting 2-phosphoglyceric acid then goes through a series of reactions resulting in pyruvate.

Another entry into this pathway is through the conversion of glucose-6-phosphate into fructose-6-phosphate through glucose-6-phosphate isomerase (encoded by GPI). The fructose-6-phosphate can be converted into fructose-1,6-biphosphate through phosphofructokinase (encoded by PFKL). Fructose-1,6-biphosphate can be converted into fructose-6-phosphate by fructose-1,6-biphosphatase, connected to this reaction is the metabolic disease "Fructose-1,6-biphosphatase deficiency". When going further, the fructose-1,6-biphosphate is converted into dihydroxyacetone-phosphate and glyceraldehyde-3-phosphate through the activity of aldolase B, this reaction is also affected by hereditary fructose intolerance. The glyceraldehyde-3-phosphate is then eventually turned into pyruvate through a series of reactions. The dihydroxyacetone-phosphate resulting from the aldolase B involved reactions can be converted into glyceraldehyde-3-phosphate through the activity of triose-phosphate isomerase (encoded by TPI1).
This pathway is based on the fructose metabolism pathway (Chapter 18, Figure 18.5) in the book Physicians Guide to the Diagnosis, Treatment, and Follow-Up of Inherited Metabolic Diseases (ed. 4) by Nenad Blau, Marinus Duran, K Michael Gibson, Carlo Dionisi.(ISBN 3642403360 (978-3642403361))

Linked pathways: Glycolosis and gluconeogenesis
Diagram labels: In erythrocytes; In Schwann cells; Occurs in erythrocytes; In erythrocytes and saliva; Legend; Pathway; Disease; Metabolite; Metabolite in alternative pathway for second entry into main pathway; Gene; Enterocyte; In fibroblasts; Liver cell
Literature for components:
- ALDH1A1: PMID 23444097
- PFKL: PMID 24862258
- GPI: PMID 28803808
- KHK: PMID 12941785
- ALDOB: PMID 2056525
References:
- Sciacovelli M et al. (2014) The metabolic alterations of cancer cells. Methods Enzymol. PMID 24862258
- Asipu A et al. (2003) Properties of normal and mutant recombinant human ketohexokinases and implications for the pathogenesis of essential fructosuria. Diabetes. PMID 12941785
- Blau N, Duran M, Gibson KM, Dionisi-Vici C (2014) Physician's Guide to the Diagnosis, Treatment, and Follow-Up of Inherited Metabolic Diseases, Chapter 18 ISBN 978-3-642-40337-8. DOI 10.1007/978-3-642-40337-8
- Gamblin SJ et al. (1991) Activity and specificity of human aldolases. J Mol Biol. PMID 2056525
- Yoval-Sánchez B et al. (2013) New insights into the half-of-the-sites reactivity of human aldehyde dehydrogenase 1A1. Proteins. PMID 23444097
- Sass JO et al. (2010) D-glyceric aciduria is caused by genetic deficiency of D-glycerate kinase (GLYCTK). Hum Mutat. PMID 20949620
- Neidhardt, F.C. et al. (2001) Escherichia coli https://doi.org/10.1016/B978-0-12-809633-8.06393-7. DOI 10.1016/B978-0-12-809633-8.06393-7
- Mojzikova R et al. (2018) Two novel mutations (p.(Ser160Pro) and p.(Arg472Cys)) causing glucose-6-phosphate isomerase deficiency are associated with erythroid dysplasia and inappropriately suppressed hepcidin. Blood Cells Mol Dis. PMID 28803808